Category: Pulmonary Edema
Organism: Homo sapiens
Source: DisGeNet, disease

Members (6):
ADIPOQ, CAT, GHRH, NOS3, TGFA, TNF